sciadonate biosynthesis (MetaCyc pathway)

6 reactions in ModelSEED biochemistry, ordered through shared intermediates.

1. NADP + (3R)-hydroxy-20:2delta11,14 <=> NADPH + H+ + (11Z,14Z)-3-oxoicosa-11,14-dienoyl-CoA
  unnamed reaction, rxn42950; dG'0 6.3 +/- 0.3 kcal/mol (eQuilibrator)
2. H+ + Malonyl-CoA + Linoleoyl-CoA <=> CoA + CO2 + (11Z,14Z)-3-oxoicosa-11,14-dienoyl-CoA
  unnamed reaction, rxn45259
3. (3R)-hydroxy-20:2delta11,14 <=> H2O + (2E,11Z,14Z)-icosa-2,11,14-trienoyl-CoA
  unnamed reaction, rxn43898; dG'0 0.6 +/- 0.4 kcal/mol (eQuilibrator)
4. NADPH + H+ + (2E,11Z,14Z)-icosa-2,11,14-trienoyl-CoA => NADP + (11Z,14Z)-Icosadienoyl-CoA
  unnamed reaction, rxn41583; dG'0 -15.5 +/- 0.4 kcal/mol (eQuilibrator)
5. O2 + (11Z,14Z)-Icosadienoyl-CoA + Donor-H2 <=> 2 H2O + Acceptor + (5Z,11Z,14Z)-icosa-5,11,14-trienoyl-CoA
  RXN-11677.c, rxn22045
6. O2 + 2 H+ + (11Z,14Z)-Icosadienoyl-CoA + 2 FERROCYTOCHROME-B5 <=> 2 H2O + (5Z,11Z,14Z)-icosa-5,11,14-trienoyl-CoA + 2 FERRICYTOCHROME-B5
  unnamed reaction, rxn42239; EC 1.14.19.37

Classes: Polyunsaturated Fatty Acid Biosynthesis; Unsaturated Fatty Acid Biosynthesis; Fatty Acid Biosynthesis; Fatty Acid and Lipid Biosynthesis